Dienestrol
Cricetulus griseus, Comparative Toxicogenomics Database, MeSH D004028

Effects on cell and tissue processes:
- Dienestrol results in increased negative regulation of metaphase/anaphase transition of cell cycle, in Ovary, Epithelial Cells, Cell Line (PMID 37247809)
